D-serine degradation

Organisms with evidence: not recorded in this copy
Source: PlantCyc 17.0

Identifier: PWY0-1535
Pathway class: D-Amino Acid Degradation
Part of: D-serine metabolism

Steps:
1. D-serine => 2-aminoprop-2-enoate + H2O (RXN-15581)
   no enzyme is linked to this step in the database
2. 2-aminoprop-2-enoate => 2-iminopropanoate (RXN-15124; spontaneous)
3. 2-iminopropanoate + H2O => pyruvate + ammonium (EC 3.5.99.10; RXN-15127; spontaneous)
